Organism: Brassica campestris (Field mustard)

Member: Acyl carrier protein SF2, chloroplastic, gene Acl1.1, UniProt P07088
  Location: Plastid, chloroplast
  Function: Carrier of the growing fatty acid chain in fatty acid biosynthesis.

Pathway: fatty acid biosynthesis (lipid metabolism) in Brassica campestris (Field mustard).
